PRPP biosynthesis

Organisms with evidence: Homo sapiens, Mycoplasmoides pneumoniae M129, Escherichia coli str. K-12 substr. MG1655
Source: MetaCyc

Identifier: PWY0-662
Synonyms: PRPP biosynthesis,5-phosphoribosyl 1-pyrophosphate biosynthesis
Pathway class: Sugar Phosphate Biosynthesis
Part of: superpathway of histidine, purine, and pyrimidine biosynthesis
Linked pathways: D-ribose 5-phosphate -> pentose phosphate pathway (non-oxidative branch) I -> ribose phosphorylation
Expected taxonomic range: Eukaryota; Archaea; Bacteria

Reaction steps:
1. D-ribose 5-phosphate + ATP <=> H+ + 5-phospho-α-D-ribose 1-diphosphate + AMP (EC 2.7.6.1; PRPPSYN-RXN)
   enzyme: ribose-phosphate pyrophosphokinase [Homo sapiens], encoded by PRPS1 (P60891), PRPS2 (P11908), PRPS1L1 (P21108)
   enzyme: ribose-phosphate pyrophosphokinase [Mycoplasma pneumoniae], encoded by prsA (MPN_073)
   enzyme: ribose-phosphate diphosphokinase [Escherichia coli], encoded by prs (b1207); activated by Mg2+, phosphate; inhibited by AMP (uncompetitive), MgADP (allosteric), Ca2+ (competitive); located in cytosol

Genes (5): PRPS1, prsA, PRPS2, PRPS1L1, prs
